Compound: Cefotiam
KEGG compound C21544

Properties
  Formula: C18H23N9O4S3
  Exact mass: 525.1035
  Mol weight: 525.64

Classification
  Prodrugs [br08324.html]

Comment
  Same as: D07648

Cross-references
  CAS: 61622-34-2
  PubChem: 336445182
